Heme O biosynthesis in Ruegeria pomeroyi (strain ATCC 700808 / DSM 15171 / DSS-3) (Silicibacter pomeroyi)

Class: Porphyrin-containing compound metabolism

Sub-pathway: heme O from protoheme
Step 1 of 1: Protoheme IX farnesyltransferase, gene ctaB (SPO3075), UniProt Q5LNX8, EC 2.5.1.141
  heme b + (2E,6E)-farnesyl diphosphate + H2O = Fe(II)-heme o + diphosphate [RHEA:28070]
  Location: Cell inner membrane; Multi-pass membrane protein
  Evidence for the pathway: by sequence model
